Olfr487 (MGI:MGI:3030321)
Organism: Mus musculus
Type: Gene Ontology causal activity model

Annotated activities:
- Or5p63 acts causally upstream of or within sensory perception of smell [sequence alignment: PMID 14611657]
- Or5p63 acts causally upstream of or within G protein-coupled receptor signaling pathway [sequence alignment: PMID 14611657]
- Or5p63 has olfactory receptor activity [sequence alignment: PMID 14611657]
Other statements:
- Or5p63 (located in membrane) [sequence alignment: PMID 14611657]